Vmn1r53 (MGI:MGI:2148516)
GO-CAM causal activity model. Organism: Mus musculus.

Annotated activities:
- Vmn1r53 acts causally upstream of or within sensory perception of chemical stimulus [author statement supported by traceable reference: PMID 11116090]
- Vmn1r53 has signaling receptor activity [sequence similarity: PMID 11116090]